Organism: Homo sapiens
Source: HGNC, mainclass

Members (11):
- FZD1, FZD10, FZD2, FZD3, FZD4, FZD5, FZD6, FZD7, FZD8, FZD9, SMO

Category: G protein-coupled receptors, Class F frizzled